aspartate degradation II

Organism: Homo sapiens
Source: HumanCyc 17.1

Identifier: MALATE-ASPARTATE-SHUTTLE-PWY
Synonyms: malate/aspartate shuttle pathway
Pathway class: Generation of Precursor Metabolites and Energy
Evidence: computational, experimental

Summary:
In this route of aspartate degradation, aspartate is converted to malate as part of the reversible malate-aspartate shuttle. This pathway spans the mitochondrial and cytoplasmic spaces, transferring reducing equivalents across the mitochondrial membrane. It is one of several shuttle mechanisms used to transfer electrons from cytosolic NADH produced by glycolysis into the mitochondrion, because NADH itself cannot cross the inner mitochondrial membrane. Inside the mitochondrion, NADH can be oxidized by the electron transport chain to produce ATP. In the cytosolic reactions of this shuttle shown here, oxaloacetate produced by transamination of aspartate is reduced to malate by electrons from NADH. Malate is transported into the mitochondrial matrix via the malate-α-ketoglutarate carrier. There, malate is oxidized by NAD+ back to oxaloacetate, forming NADH. Mitochondrial oxaloacetate (which also does not readily cross the inner mitochondrial membrane) is transaminated to aspartate, which can be transported back to the cytosol via the glutamate-aspartate carrier. In the cytosol, oxaloacetate is regenerated by transamination of aspartate. Because this shuttle is reversible, electrons from NADH are brought into the mitochondrion when the NADH/NAD+ ratio is higher in the cytosol than in the mitochondrial matrix. The malate-aspartate shuttle yields approximately 3 molecules of ATP per molecule of cytosolic NADH. This shuttle is found in liver, heart and kidney. In another route of aspartate degradation, aspartate is converted to the corresponding keto acid, oxaloacetate (a TCA cycle I (prokaryotic) intermediate), by the transamination reaction shown here (see pathway L-aspartate degradation I). This reversible reaction also biosynthesizes aspartate (see pathway aspartate biosynthesis). In addition, aspartate is a precursor for many other compounds including lysine, threonine, methionine and NAD+ (see aspartate superpathway and pathway aspartate biosynthesis). Aspartate can also be degraded by entering the urea cycle at the point of citrulline, and is ultimately converted to fumarate (see pathway urea cycle).

Reaction steps:
1. 2-oxoglutarate + L-aspartate <=> L-glutamate + oxaloacetate (EC 2.6.1.1; ASPAMINOTRANS-RXN)
   enzyme: aspartate aminotransferase, encoded by GOT1; located in cytosol; evidence: experimental, PMID 7460273. Note: Aspartate aminotransferase catalyzes the reversible transfer of an amino group to α-ketoglutarate, forming glutamate and oxaloacetate. This enzyme requires pyridoxal 5'-phosphate as a cofactor, which is covalently bound to the ε amino group of a lysyl residue on the enzyme. The reaction occurrs in two stages. The amino group of aspartate is transferred to the enzyme, aminating it and producing the corresponding keto acid, oxaloacetate. The amino group is then transferred to the accepting keto acid α-ketoglutarate, regenerating the enzyme and forming the amino acid product glutamate. The reaction uses a Ping Pong Bi Bi mechanism.. Aspartate aminotransferase has been purified and characterized from archaea, bacteria and eukaryota. In eukaryotes, this enzyme is present in most cells and occurrs as distinct cytosolic and mitochondrial isoforms. In humans, the cytosolic isoform is encoded by gene GOT1, and the mitochondrial isoform is encoded by GOT2. Both isoforms participate in the malate-aspartate shuttle (see pathway aspartate degradation II). The level of aspartate transaminase in serum is one of the indicators of disorders causing tissue damage (in [PMID 7460273]). The mammalian enzyme is generally a homodimer, although this could not be verified in the literature for the Homo sapiens liver enzyme. Aspartate aminotransferase purified from human liver showed isoelectric microheterogeneity, with pI values at 5.22, 5.42, and 5.62 [PMID 7460273]. The cytosolic enzyme has also been purified from human placenta and its kinetic properties characterized, although no subunit structure was reported [PMID 7719646]
   enzyme: Putative aspartate aminotransferase, cytoplasmic 2, encoded by GOT1L1
   enzyme: aspartate aminotransferase, gene not recorded
   enzyme: Aspartate aminotransferase, mitochondrial, encoded by GOT2; located in mitochondrion
2. H+ + oxaloacetate + NADH <=> (S)-malate + NAD+ (EC 1.1.1.37; MALATE-DEH-RXN)
   enzyme: malate dehydrogenase, encoded by MDH2; located in mitochondrial matrix; evidence: experimental, PMID 20167786. Note: Malate dehydrogenase catalyzes the reversible reduction of oxaloacetate to malate utilizing NAD+/NADH as cofactors [PMID 6849808]. In eukaryotes there are two distinct isozymes, cytosolic malate dehydrogenase and mitochondrial malate dehydrogenase, which form part of a shuttle system (malate/aspartate shuttle). This shuttle facilitates the transport of reducing equivalents between the mitochondria and the cytosol [PMID 6849808]. Only mitochondrial malate dehydrogenase plays a role in the TCA cycle. It has recently been shown that the activity of the malate dehydrogenase enzyme is enhanced by lysine acetylation, a mechanism that helps to regulate metabolic networks [PMID 20167786].

Genes (6): GOT1, GOT1L1, GOT2, MDH2, MDH1, MDH1B
